EC 3.2.1.20: alpha-glucosidase (BRENDA) (part 1 of 27)
Reaction: Hydrolysis of terminal, non-reducing (1->4)-linked alpha-D-glucose residues with release of D-glucose
Class: Hydrolases > Glycosylases > Glycosidases, i.e. enzymes that hydrolyse O- and S-glycosyl compounds
Synonyms: 6-phospho-alpha-glucosidase, AAGR-1, AAGR-2, AAGR-3, AAGR-4, acid alpha-glucosidase, acid alpha-glucoside hydrolase, acid GAA, acid maltase, acidic alpha-glucosidase, AG, AgdB, AGL, AglA, alglucosidase alfa, alpha-1,4-glucosidase, alpha-D-glucosidase, alpha-glucopyranosidase, alpha-glucosid-specific GH4 enzyme, alpha-glucosidase, alpha-glucosidase B, alpha-glucosidase I, alpha-glucosidase II, alpha-glucosidase III, alpha-glucosidase type IV, alpha-glucoside glucohydrolase, alpha-glucoside hydrolase, alphaGlu1, alphaGlu2, alphaGlu3, alphaGluFa, CHEI, CWH41, GAA, GH13 alpha-glucosidase, GluA, glucoamylase, glucoinvertase, glucosidase II, glucosidoinvertase, glucosidosucrase, GlyFa1, GlyFa2, GSJ, HBG III, HBGase I, HBGase II, HBGase III, high pI alpha-glucosidase, intestinal alpha-glucosidase, intestinal maltase, JHGase I, MAL12, MAL2, MalA, maltase, maltase glucoamylase, maltase-glucoamylase, maltodextrin glucosidase, MalZ, MGAM, More, myozyme, NAG, neutral alpha-glucosidase, PalH, phospho-alpha-glucosidase, recombinant human GAA, rhGAA, Saci1160, st2525, TcaAG, TtGluA
BRENDA pathways: metabolism of disaccharids
KEGG pathways: Biosynthesis of secondary metabolites; Galactose metabolism; Starch and sucrose metabolism
MetaCyc pathways: cyclobis-(1rarr6)-alpha-nigerosyl degradation; glycogen degradation I; starch degradation I; starch degradation IV; sucrose degradation III (sucrose invertase); sucrose degradation V (sucrose alpha-glucosidase); trehalose degradation II (cytosolic); trehalose degradation VI (periplasmic)

Protein:
- Aspergillus awamori, Rana japonica, Rattus norvegicus, Bacillus subtilis, Oryctolagus cuniculus, Homo sapiens, Oryza sativa, Mesotaenium caldariorum, Mougeotia sp., Zygnema cylindricum, Bacillus amyloliquefaciens, Sus scrofa, Beta vulgaris, Tetrahymena pyriformis, Tetrahymena pyriformis W, Allium fistulosum, Aspergillus niger, Penicillium brevicompactum, Penicillium citrinum, Schizosaccharomyces pombe, Wickerhamomyces anomalus, Paenibacillus amylolyticus, Vigna radiata, Drosophila melanogaster, Solanum tuberosum, Saccharomyces pastorianus, Saccharomyces cerevisiae, Mucor racemosus, Penicillium oxalicum, Fagopyrum esculentum, Mucor javanicus, Parageobacillus thermoglucosidasius, Parageobacillus thermoglucosidasius KP 1006, Talaromyces purpureogenus, Zea indurata, Bacillus cereus, Aspergillus fumigatus, Saccharomyces logos, Amylomyces rouxii, Equus caballus, Thermococcus sp., Thermococcus sp. AN1, Saccharolobus solfataricus, Rhizobium sp., Rhizobium sp. USDA 4280, Hordeum vulgare, Brassica napus, Brassica oleracea, Dysdercus peruvianus, Apis mellifera, Levilactobacillus brevis, Pyrococcus furiosus, Malbranchea cinnamomea, Thermomonospora curvata, Geobacillus sp., Entamoeba histolytica, Entamoeba histolytica HM1:IMSS, Mortierella alliacea, Mortierella alliacea YN-15, Purpureocillium lilacinum, Purpureocillium lilacinum HKS-124, Trichoderma viride, Trichoderma viride TvMNT7, Saccharolobus solfataricus MT-4 / DSM 5833, Pyrococcus woesei, Saccharolobus solfataricus 98/2, Bacillus thuringiensis serovar kurstaki, Bacillus thuringiensis serovar kurstaki HD-1, Geobacillus stearothermophilus, Aplysia fasciata, Geobacillus thermodenitrificans, Geobacillus thermodenitrificans HRO10, Camelus dromedarius, Mus musculus, Chilo suppressalis, Aspergillus niveus, Acarus siro, Aleuroglyphus ovatus, Caloglyphus redickorzevi, Carpoglyphus lactis, Chortoglyphus arcuatus, Dermatophagoides farinae, Lepidoglyphus destructor, Tyroborus lini, Tyrophagus putrescentiae, Quesada gigas, Zea mays, Caenorhabditis elegans, Thermoascus aurantiacus, Thermoascus aurantiacus CBMAI 756, Saccharolobus solfataricus MT4, Bacillus licheniformis, Bacillus licheniformis KIBGE-IB4, Thermoascus aurantiacus 179-5, Bifidobacterium longum subsp. Longum, Bifidobacterium longum subsp. Longum JCM1217, Haloquadratum walsbyi, Haloquadratum walsbyi DSM 16854 [Yamasaki 1977a, Takesue 1996, Muto 1990, Schönert 1998, Pereira 1989, Tsuji 1988, Yamasaki 1987, Cannel 1987, Fogarty 1985, Suzuki 1985a, Suzuki 1985b, Banno 1985, Suzuki 1984, Brizova 1992, Reiss 1981, Kelly 1980, Yamasaki 1979, Rudick 1979, Tanimura 1979, Killilea 1978, Needleman 1978, Urlaub 1978, Matsusaka 1977, Legler 1977, Yamasaki 1977b]
- further papers [Yamasaki 1977c, Yamasaki 1977d, Kanaya 1976, Yamasaki 1976a, Yamasaki 1973a, Yamasaki 1973b, Suzuki 1976, Yamasaki 1976b, Chiba 1975, Yamasaki 1974, Rudick M.J.; Elbein 1974, Chiba 1973, Flores-Carreon 1972, Takahashi 1968, Matsui 1983, Sorensen 1982, Minamiura 1982, Dissous 1981, Giudicelli 1980, Flanagan 1978, Koster 1977, Hibi 1976, Lavrenova 1994, Chadalavada 1997, Fuller 1995]
- further papers [Hermans 1991, Piller 1996, Rolfsmeier 1995, Berthelot 1999, Im 1995, Monroe 1999, Hermans 1993, Yamasaki 1991, Kita 1991, Silva 1995, Bijvoet 1998, Muslin 2000, Kimura 1990, Schoenert 1999, De Cort 1994, Constantino 1990, Gupta 1993, Debevec 1992, Janda 1997, Shirai 2003, Bravo-Torres 2003, Tanaka 2002, Kobayashi 2003, Bravo-Torres 2004, Shanmugam 2001]
- further papers [Martino 2001, Chang 2001, Rowe 2004, Hakamata 2005, Andreotti 2006, Ezeji 2006, Giuliano 2004, Tanabe 2007, Xu 2007, Luo 2008, Hari Babu 2008, Schiraldi 2000, Mohamed 2007, Kim 2007, Mosen 2006, Tadera 2006, Quezada-Calvillo 2007b, Lam 2008, Liu 2008, Park 2008, Ngoupayo 2008, Yoshida 2008, Ma 2008, Atta-ur-Rahman 2008, Wan 2008]
- further papers [McVie-Wylie 2008, Lee 2008, Kim 2008, Hou 2008, Zibaee 2009, Motabar 2009, da Silva 2009, Wu 2010, Erban 2009, Prabhakar Reddy 2009, Wu 2009a, Arcelli 2010, Fonseca 2010, Hakamata 2009, Li 2009, Ryu 2010, Adisakwattana 2009, Sikora 2010, Wu 2009b, Jones 2011, Eskandari 2011, Pascale 2010, Ferreira 2010, Carvalho 2010, Stanley 2011]

References:
[Yamasaki 1977a] Yamasaki, Y.; Suzuki, Y.; Ozawa, J. Three forms of alpha-glucosidase and a glucoamylase from Aspergillus awamori (1977), Agric. Biol. Chem., 41, 2149-2161.
[Takesue 1996] Takesue, Y.; Takesue, S. Purification and characterization of alpha-glucosidase complex from the intestine of the frog, Rana japonica (1996), Biochim. Biophys. Acta, 1296, 152-158.
[Muto 1990] Muto, N.; Nakamura, T.; Yamamoto, I. Enzymatic formation of a nonreducing L-ascorbic acid alpha-glucoside: purification and properties of alpha-glucosidases catalyzing site-specific transglucosylation from rat small intestine (1990), J. Biochem., 107, 222-227.
[Schönert 1998] Schönert, S.; Buder, T.; Dahl, M.K. Identification and enzymatic characterization of the maltose-inducible alpha-glucosidase MalL (sucrase-isomaltase-maltase) of Bacillus subtilis (1998), J. Bacteriol., 180, 2574-2578.
[Pereira 1989] Pereira, B.; Sivakami, S. Neutral maltase/glucoamylase from rabbit renal cortex (1989), Biochem. J., 261, 43-47.
[Tsuji 1988] Tsuji, A.; Suzuki, Y. Solubilization of membrane-bound acid alpha-glucosidase by proteolysis (1988), Biochem. Biophys. Res. Commun., 151, 1358-1363.
[Yamasaki 1987] Yamasaki, Y.; Konno, H. Purification and properties of wall-bound alpha-glucosidase from suspension-cultured rice cells (1987), Agric. Biol. Chem., 51, 3239-3244.
[Cannel 1987] Cannel, R.J.P.; Walker, J.M. alpha-Glucosidase inhibitory activities from freshwater green algae (1987), Biochem. Soc. Trans., 15, 521.
[Fogarty 1985] Fogarty, W.M.; Kelly, C.T.; Kadam, S.K. Separation and characterization of an alpha-glucosidase and maltase from Bacillus amyloliquefaciens (1985), Can. J. Microbiol., 31, 670-674.
[Suzuki 1985a] Suzuki, Y.; Uchida, K. Multiple forms of alpha-glucosidase from pig duodenum (1985), Agric. Biol. Chem., 49, 1573-1581.
[Suzuki 1985b] Suzuki, Y.; Uchida, K. An alpha-glucosidase from endosperm of germinating edible beet seeds (1985), Agric. Biol. Chem., 49, 863-865.
[Banno 1985] Banno, Y.; Nozawa, Y. Purification and characterization of lysosomal alpha-glucosidase secreted by eukaryote Tetrahymena (1985), J. Biochem., 97, 409-418.
[Suzuki 1984] Suzuki, Y.; Uchida, K. Three forms of alpha-glucosidase from welsh onion (Allium fistulosum L.) (1984), Agric. Biol. Chem., 48, 1343-1345.
[Brizova 1992] Brizova, K.; Kralova, B.; Demnerova, K. Isolation and characterization of alpha-glucosidase from Aspergillus niger (1992), J. Chromatogr., 593, 125-131.
[Reiss 1981] Reiss, U.; Sacktor, B. Kidney brush border membrane maltase: purification and properties (1981), Arch. Biochem. Biophys., 209, 342-348.
[Kelly 1980] Kelly, C.T.; Heffernan, M.E.; Fogarty, W.M. A novel alpha-glucosidase produced by Bacillus amylolyticus (1980), Biotechnol. Lett., 2, 351-356.
[Yamasaki 1979] Yamasaki, Y.; Suzuki, Y. Purification and properties of three forms of alpha-glucosidase from germinated green gram (Phaseolus vidissimus Ten.) (1979), Agric. Biol. Chem., 43, 481-489.
[Rudick 1979] Rudick, M.J.; Fitzgerald, Z.E.; Rudick, V.L. Intra- and extracellular forms of alpha-glucosidase from Aspergillus niger (1979), Arch. Biochem. Biophys., 193, 509-520.
[Tanimura 1979] Tanimura, T.; Kitamura, K.; Fukuda, T.; Kikuchi, T. Purification and partial characterization of three forms of alpha-glucosidase from the fruit fly Drosophila melanogaster (1979), J. Biochem., 85, 123-130.
[Killilea 1978] Killilea, S.D.; Clancy, M.J. Properties of potato alpha-glucosidase (1978), Phytochemistry, 17, 1429-1431.
[Needleman 1978] Needleman, R.B.; Federoff, H.J.; Eccleshall, T.R.; Buchferer, B.; Marmur, J. Purification and characterization of an alpha-glucosidase from Saccharomyces carlsbergensis (1978), Biochemistry, 17, 4657-4661.
[Urlaub 1978] Urlaub, H.; Woeber, G. alpha-Glucosidase, a membrane-bound enzyme of alpha-glucan metabolism in Bacillus amyloliquefaciens. Purification and partial characterization (1978), Biochim. Biophys. Acta, 522, 161-173.
[Matsusaka 1977] Matsusaka, K.; Chiba, S.; Shimomura, T. Purification and substrate specificity of brewer's yeast alpha-glucosidase (1977), Agric. Biol. Chem., 41, 1917-1923.
[Legler 1977] Legler, G. Glucosidases (1977), Methods Enzymol., 46, 368-381.
[Yamasaki 1977b] Yamasaki, Y.; Suzuki, Y.; Ozawa, J. Purification and properties of alpha-glucosidase from Mucor racemosus (1977), Agric. Biol. Chem., 41, 1553-1558.
[Yamasaki 1977c] Yamasaki, Y.; Suzuki, Y.; Ozawa, J. Certain properties of alpha-glucosidase from Mucor racemosus (1977), Agric. Biol. Chem., 41, 1559-1565.
[Yamasaki 1977d] Yamasaki, Y.; Suzuki, Y.; Ozawa, J. Purification and properties of alpha-glucosidase from Penicillium oxalicum (1977), Agric. Biol. Chem., 41, 1451-1458.
[Kanaya 1976] Kanaya, K.I.; Chiba, S.; Shimomura, T.; Nishi, K. Improved method for purification of buckwheat alpha-glucosidase and some kinetic properties (1976), Agric. Biol. Chem., 40, 1929-1936.
[Yamasaki 1976a] Yamasaki, Y.; Suzuki, Y.; Ozawa, J. Certain properties of crystalline alpha-glucosidase from Mucor javanicus (1976), Agric. Biol. Chem., 40, 1909-1915.
[Yamasaki 1973a] Yamasaki, Y.; Miyake, T.; Suzuki, Y. Purification and crystallization of alpha-glucosidase from Mucor javanicus (1973), Agric. Biol. Chem., 37, 131-137.
[Yamasaki 1973b] Yamasaki, Y.; Miyake, T.; Suzuki, Y. Properties of crystalline alpha-glucosidase from Mucor javanicus (1973), Agric. Biol. Chem., 37, 251-259.
[Suzuki 1976] Suzuki, Y.; Yuki, T.; Kishigami, T.; Abe, S. Purification and properties of extracellular alpha-glucosidase of a thermophile, Bacillus thermoglucosidius KP 1006 (1976), Biochim. Biophys. Acta, 445, 386-397.
[Yamasaki 1976b] Yamasaki, Y.; Suzuki, Y.; Ozawa, J. Purification and properties of alpha-glucosidase from Penicillium purpurogenum (1976), Agric. Biol. Chem., 40, 669-676.
[Chiba 1975] Chiba, S.; Shimomura, T. Purification and some properties of flint corn alpha-glucosidase (1975), Agric. Biol. Chem., 39, 1033-1040.
[Yamasaki 1974] Yamasaki, Y.; Suzuki, Y. Purification and properties of alpha-glucosidase from Bacillus cereus (1974), Agric. Biol. Chem., 38, 443-454.
[Rudick M.J.; Elbein 1974] Rudick M.J.; Elbein, A.D. Glycoprotein enzymes secreted by Aspergillus fumigatus. Purification and properties of alpha-glucosidase (1974), Arch. Biochem. Biophys., 161, 281-290.
[Chiba 1973] Chiba, S.; Saeki, T.; Shimomura, T. Purification and some properties of Saccharomyces logos alpha-glucosidase (1973), Agric. Biol. Chem., 37, 1823-1829.
[Flores-Carreon 1972] Flores-Carreon, A.; Ruiz-Herrera, J. Purification and characterization of alpha-glucosidase from Mucor rouxii (1972), Biochim. Biophys. Acta, 258, 496-505.
[Takahashi 1968] Takahashi, M.; Shimomura, T. Biochemical studies on alpha-glucosidase from buckwheat (Fagopyrum esculentum Mönch). Part II. Purification of buckwheat alpha-glucosidase and some properties on maltose and soluble starch (1968), Agric. Biol. Chem., 32, 929-939.
[Matsui 1983] Matsui, H.; Chiba, S. Purification and some properties of pig liver acid alpha-glucosidase (1983), Agric. Biol. Chem., 47, 707-713.
[Sorensen 1982] Sorensen, S.H.; Noren, O.; Sjoestroem, H.; Danielsen, E.M. Amphiphilic pig intestinal microvillus maltase/glucoamylase. Structure and specificity (1982), Eur. J. Biochem., 126, 559-568.
[Minamiura 1982] Minamiura, N.; Matoba, K.; Nishinaka, H.; Yamamoto, T. Identity of alpha-glucosidase of human kidney with urine F-1 alpha-glucosidase (1982), J. Biochem., 91, 809-816.
[Dissous 1981] Dissous, C.; Ansart, J.F.; Cheron, A.; Krembel, J. Purification of rat liver lysosomal alpha-glucosidase (1981), Anal. Biochem., 116, 35-38.
[Giudicelli 1980] Giudicelli, J.; Emiliozzi, R.; Vannier, C.; de Burlet, G.; Sudaka, P. Purification by affinity chromatography and characterization of a neutral alpha-glucosidase from horse kidney (1980), Biochim. Biophys. Acta, 612, 85-96.
[Flanagan 1978] Flanagan, P.R.; Forstner, G.G. Purification of rat intestinal maltase/glucoamylase and its anomalous dissociation either by heat or by low pH (1978), Biochem. J., 173, 553-563.
[Koster 1977] Koster, J.F.; Slee, R.G. Some properties of human liver acid alpha-glucosidase (1977), Biochim. Biophys. Acta, 482, 89-97.
[Hibi 1976] Hibi, N.; Chiba, S.; Shimomura, T. Purification and some properties of a neutral alpha-glucosidase from pig serum (1976), Agric. Biol. Chem., 40, 1805-1812.
[Lavrenova 1994] Lavrenova, T.P.; Presnova, V.N. Rat liver neutral alpha-glucosidase: isolation and characterization (1994), Biochem. Mol. Biol. Int., 32, 671-679.
[Chadalavada 1997] Chadalavada, D.M.; Sivakami, S. Purification and biochemical characterisation of human placental acid alpha-glucosidase (1997), Biochem. Mol. Biol. Int., 42, 1051-1061.
[Fuller 1995] Fuller, M.; van der Ploeg, A.; Reuser, A.J.J.; Anson, D.S.; Hopwood, J.J. Isolation and characterisation of a recombinant, precursor form of lysosomal acid alpha-glucosidase (1995), Eur. J. Biochem., 234, 903-909.
[Hermans 1991] Hermans, M.M.P.; Kroos, M.A.; van Beeumen, J.; Oostra, B.A.; Reuser, A.J.J. Human lysosomal alpha-glucosidase. Characterization of the catalytic site (1991), J. Biol. Chem., 266, 13507-13512.
[Piller 1996] Piller, K.; Daniel, R.M.; Petach, H.H. Properties and stabilization of an extracellular alpha-glucosidase from the extremely thermophilic archaebacteria Thermococcus strain AN1: enzyme activity at 130¦C (1996), Biochim. Biophys. Acta, 1292, 197-205.
[Rolfsmeier 1995] Rolfsmeier, M.; Blum, P. Purification and characterization of a maltase from the extremely thermophilic crenarchaeote Sulfolobus solfataricus (1995), J. Bacteriol., 177, 482-485.
[Berthelot 1999] Berthelot, K.; Delmotte, F.M. Purification and characterization of an alpha-glucosidase from Rhizobium sp. (Robinia pseudoacacia L.) strain USDA 4280 (1999), Appl. Environ. Microbiol., 65, 2907-2911.
[Im 1995] Im, H.; Henson, C.A. Characterization of high pI alpha-glucosidase from germinated barley seeds: substrate specificity subsite affinities and active-site residues (1995), Carbohydr. Res., 277, 145-159.
[Monroe 1999] Monroe, J.D.; Gough, C.M.; Chandler, L.E.; Loch, C.M.; Ferrante, J.E.; Wright, P.W. Structure, properties, and tissue localization of apoplastic alpha-glucosidase in crucifers (1999), Plant Physiol., 119, 385-397.
[Hermans 1993] Hermans, M.M.P.; Wisselaar, H.A.; Kroos, M.A.; Oostra, B.A.; Reuser, A.J.J. Human lysosomal alpha-glucosidase: functional characterization of the glycosylation sites (1993), Biochem. J., 289, 681-686.
[Yamasaki 1991] Yamasaki, Y.; Konno, H. Purification and properties of alpha-glucosidase from suspension-cultured sugar-beet cells (1991), Phytochemistry, 30, 2861-2863.
[Kita 1991] Kita, A.; Matsui, H.; Somoto, A.; Kimura, A.; Takata, M.; Chiba, S. Substrate specificity and subsite affinities of crystalline alpha-glucosidase from Aspergillus niger (1991), Agric. Biol. Chem., 55, 2327-2335.
[Silva 1995] Silva, C.P.; Terra, W.R. An alpha-glucosidase from perimicrovillar membranes of Dysdercus peruvianus (hemiptera: pyrrhocoridae) midgut cells. Purification and properties (1995), Insect Biochem. Mol. Biol., 25, 487-494.
[Bijvoet 1998] Bijvoet, A.G.A.; Kroos, M.A.; Pieper, F.R.; van der Vliet, M.; de Boer, H.; van der Ploeg, A.T.; Verbeet, M.P.; Reuser, A.J.J. Recombinant human acid alpha-glucosidase: high level production in mouse milk, biochemical characteristics, correction of enzyme deficiency in GSDII KO mice (1998), Hum. Mol. Genet., 7, 1815-1824.
[Muslin 2000] Muslin, E.H.; Kanikula, A.M.; Clark, S.E.; Henson, C.A. Overexpression, purification, and characterization of a barley alpha-glucosidase secreted by Pichia pastoris (2000), Protein Expr. Purif., 18, 20-26.
[Kimura 1990] Kimura, A.; Takewaki, S.; Matsui, H.; Kubota, M.; Chiba, S. Allosteric properties, substrate specificity and subsite affinities of honeybee alpha-glucosidase I (1990), J. Biochem., 107, 762-768.
[Schoenert 1999] Schoenert, S.; Buder, T.; Dahl, M.K. Properties of maltose-inducible alpha-glucosidase MalL (sucrase-isomaltase-maltase) in Bacillus subtilis: evidence for its contribution to maltodextrin utilization (1999), Res. Microbiol., 150, 167-177.
[De Cort 1994] De Cort, S.; Shantha Kumara, H.M.C.; Verachtert, H. Localization and characterization of alpha-glucosidase activity in Lactobacillus brevis (1994), Appl. Environ. Microbiol., 60, 3074-3078.
[Constantino 1990] Constantino, H.R.; Brown, S.H.; Kelly, R.M. Purification and characterization of an alpha-glucosidase from a hyperthermophilic archaebacterium, Pyrococcus furiosus, exhibiting a temperature optimum of 105 to 115¦C (1990), J. Bacteriol., 172, 3654-3660.
[Gupta 1993] Gupta, A.K.; Gautam, S.P. Purification and properties of an extracellular alpha-glucosidase from the thermophilic fungus Malbranchea sulfurea (1993), J. Gen. Microbiol., 139, 963-967.
[Debevec 1992] Debevec, M.; Bounias, M.; Popeskovic, D. Changes in the properties of honeybee haemolymph alpha-glucosidases following dithiothreitol dissociation of native complexes (1992), Int. J. Biochem., 24, 1087-1091.
[Janda 1997] Janda, L.; Pavelka, T.; Tichy, P.; Spizek, J.; Petricek, M. Production and properties of alpha-glucosidase from the thermotolerant bacterium Thermomonospora curvata (1997), J. Appl. Microbiol., 83, 470-476.
[Shirai 2003] Shirai, T.; Hung, V.S.; Akita, M.; Hatada, Y.; Ito, S.; Horikoshi, K. Crystallization and preliminary X-ray study of alpha-glucosidase from Geobacillus sp strain HTA-462, one of the deepest sea bacteria (2003), Acta Crystallogr. Sect. D, 59, 1278-1279.
[Bravo-Torres 2003] Bravo-Torres, J.C.; Calvo-Mendez, C.; Flores-Carreon, A.; Lopez-Romero, E. Purification and biochemical characterization of a soluble alpha-glucosidase from the parasite Entamoeba histolytica (2003), Antonie van Leeuwenhoek, 84, 169-178.
[Tanaka 2002] Tanaka, Y.; Aki, T.; Hidaka, Y.; Furuya, Y.; Kawamoto, S.; Shigeta, S.; Ono, K.; Suzuki, O. Purification and characterization of a novel fungal alpha-glucosidase from Mortierella alliacea with high starch-hydrolytic activity (2002), Biosci. Biotechnol. Biochem., 66, 2415-2423.
[Kobayashi 2003] Kobayashi, I.; Tokuda, M.; Hashimoto, H.; Konda, T.; Nakano, H.; Kitahata, S. Purification and characterization of a new type of alpha-glucosidase from Paecilomyces lilacinus that has transglucosylation activity to produce alpha-1,3- and alpha-1,2-linked oligosaccharides (2003), Biosci. Biotechnol. Biochem., 67, 29-35.
[Bravo-Torres 2004] Bravo-Torres, J.C.; Villagomez-Castro, J.C.; Calvo-Mendez, C.; Flores-Carreon, A.; Lopez-Romero, E. Purification and biochemical characterisation of a membrane-bound alpha-glucosidase from the parasite Entamoeba histolytica (2004), Int. J. Parasitol., 34, 455-462.
[Shanmugam 2001] Shanmugam, V.; Sriram, S.; Babu, S.; Nandakumar, R.; Raguchander, T.; Balasubramanian, P.; Samiyappan, R. Purification and characterization of an extracellular alpha-glucosidase protein from Trichoderma viride which degrades a phytotoxin associated with sheath blight disease in rice (2001), J. Appl. Microbiol., 90, 320-329.
[Martino 2001] Martino, A.; Schiraldi, C.; Fusco, S.; Di Lernia, I.; Costabile, T.; Pellicano, T.; Marotta, M.; Generoso, M.; van der Oost, J.; Sensen, C.W.; Charlebois, R.L.; Moracci, M.; Rossi, M.; De Rosa, M. Properties of the recombinant alpha-glucosidase from Sulfolobus solfataricus in relation to starch processing (2001), J. Mol. Catal. B, 11, 787-794.
[Chang 2001] Chang, S.T.; Parker, K.N.; Bauer, M.W.; Kelly, R.M. alpha-Glucosidase from Pyrococcus furiosus (2001), Methods Enzymol., 330, 260-269.
[Rowe 2004] Rowe, G.E.; Margaritis, A. Enzyme kinetic properties of alpha-1,4-glucosidase in Bacillus thuringiensis (2004), Biochem. Eng. J., 17, 121-128.
[Hakamata 2005] Hakamata, W.; Muroi, M.; Kadokura, K.; Nishio, T.; Oku, T.; Kimura, A.; Chiba, S.; Takatsuki, A. Aglycon specificity profiling of alpha-glucosidases using synthetic probes (2005), Bioorg. Med. Chem. Lett., 15, 1489-1492.
[Andreotti 2006] Andreotti, G.; Giordano, A.; Tramice, A.; Mollo, E.; Trincone, A. Hydrolyses and transglycosylations performed by purified alpha-D-glucosidase of the marine mollusc Aplysia fasciata (2006), J. Biotechnol., 122, 274-284.
[Ezeji 2006] Ezeji, T.C.; Bahl, H. Purification, characterization, and synergistic action of phytate-resistant alpha-amylase and alpha-glucosidase from Geobacillus thermodenitrificans HRO10 (2006), J. Biotechnol., 125, 27-38.
[Giuliano 2004] Giuliano, M.; Schiraldi, C.; Marotta, M.R.; Hugenholtz, J.; De Rosa, M. Expression of Sulfolobus solfataricus alpha-glucosidase in Lactococcus lactis (2004), Appl. Microbiol. Biotechnol., 64, 829-832.
[Tanabe 2007] Tanabe, G.; Yoshikai, K.; Hatanaka, T.; Yamamoto, M.; Shao, Y.; Minematsu, T.; Muraoka, O.; Wang, T.; Matsuda, H.; Yoshikawa, M. Biological evaluation of de-O-sulfonated analogs of salacinol, the role of sulfate anion in the side chain on the alpha-glucosidase inhibitory activity (2007), Bioorg. Med. Chem., 15, 3926-3937.
[Xu 2007] Xu, H.W.; Dai, G.F.; Liu, G.Z.; Wang, J.F.; Liu, H.M. Synthesis of andrographolide derivatives: a new family of alpha-glucosidase inhibitors (2007), Bioorg. Med. Chem., 15, 4247-4255.
[Luo 2008] Luo, J.G.; Ma, L.; Kong, L.Y. New triterpenoid saponins with strong alpha-glucosidase inhibitory activity from the roots of Gypsophila oldhamiana (2008), Bioorg. Med. Chem., 16, 2912-2920.
[Hari Babu 2008] Hari Babu, T.; Rama Subba Rao, V.; Tiwari, A.K.; Suresh Babu, K.; Srinivas, P.V.; Ali, A.Z.; Madhusudana Rao, J. Synthesis and biological evaluation of novel 8-aminomethylated oroxylin A analogues as alpha-glucosidase inhibitors (2008), Bioorg. Med. Chem. Lett., 18, 1659-1662.
[Schiraldi 2000] Schiraldi, C.; Martino, A.; Acone, M.; Di Lernia, I.; Di Lazzaro, A.; Marulli, F.; Generoso, M.; Carteni, M.; De Rosa, M. Effective production of a thermostable alpha-glucosidase from Sulfolobus solfataricus in Escherichia coli exploiting a microfiltration bioreactor (2000), Biotechnol. Bioeng., 70, 670-676.
[Mohamed 2007] Mohamed, S.A.; Fahmy, A.S.; Salah, H.A. Disaccharidase activities in camel small intestine: Biochemical investigations of maltase-glucoamylase activity (2007), Comp. Biochem. Physiol. B, 146B, 124-130.
[Kim 2007] Kim, J.H.; Kim, H.J.; Park, H.W.; Youn, S.H.; Choi, D.Y.; Shin, C.S. Development of inhibitors against lipase and alpha-glucosidase from derivatives of monascus pigment (2007), FEMS Microbiol. Lett., 276, 93-98.
[Mosen 2006] Mosen, H.; Salehi, A.; Henningsson, R.; Lundquist, I. Nitric oxide inhibits, and carbon monoxide activates, islet acid alpha-glucoside hydrolase activities in parallel with glucose-stimulated insulin secretion (2006), J. Endocrinol., 190, 681-693.
[Tadera 2006] Tadera, K.; Minami, Y.; Takamatsu, K.; Matsuoka, T. Inhibition of alpha-glucosidase and alpha-amylase by flavonoids (2006), J. Nutr. Sci. Vitaminol., 52, 149-153.
[Quezada-Calvillo 2007b] Quezada-Calvillo, R.; Robayo-Torres, C.C.; Ao, Z.; Hamaker, B.R.; Quaroni, A.; Brayer, G.D.; Sterchi, E.E.; Baker, S.S.; Nichols, B.L. Luminal substrate 'brake' on mucosal maltase-glucoamylase activity regulates total rate of starch digestion to glucose (2007), J. Pediatr. Gastroenterol. Nutr., 45, 32-43.
[Lam 2008] Lam, S.H.; Chen, J.M.; Kang, C.J.; Chen, C.H.; Lee, S.S. alpha-Glucosidase inhibitors from the seeds of Syagrus romanzoffiana (2008), Phytochemistry, 69, 1173-1178.
[Liu 2008] Liu, Y.; Ke, Z.; Cui, J.; Chen, W.H.; Ma, L.; Wang, B. Synthesis, inhibitory activities, and QSAR study of xanthone derivatives as alpha-glucosidase inhibitors (2008), Bioorg. Med. Chem., 16, 7185-7192.
[Park 2008] Park, H.; Hwang, K.Y.; Kim, Y.H.; Oh, K.H.; Lee, J.Y.; Kim, K. Discovery and biological evaluation of novel alpha-glucosidase inhibitors with in vivo antidiabetic effect (2008), Bioorg. Med. Chem. Lett., 18, 3711-3715.
[Ngoupayo 2008] Ngoupayo, J.; Tabopda, T.K.; Ali, M.S.; Tsamo, E. alpha-Glucosidase inhibitors from Garcinia brevipedicellata (Clusiaceae) (2008), Chem. Pharm. Bull., 56, 1466-1469.
[Yoshida 2008] Yoshida, K.; Hishida, A.; Iida, O.; Hosokawa, K.; Kawabata, J. Flavonol caffeoylglycosides as alpha-glucosidase inhibitors from Spiraea cantoniensis flower (2008), J. Agric. Food Chem., 56, 4367-4371.
[Ma 2008] Ma, C.M.; Hattori, M.; Daneshtalab, M.; Wang, L. Chlorogenic acid derivatives with alkyl chains of different lengths and orientations: potent alpha-glucosidase inhibitors (2008), J. Med. Chem., 51, 6188-6194.
[Atta-ur-Rahman 2008] Atta-ur-Rahman, F.A.; Zareen, S.; Choudhary, M.I.; Akhtar, M.N.; Khan, S.N. alpha-Glucosidase inhibitory activity of triterpenoids from Cichorium intybus (2008), J. Nat. Prod., 71, 910-913.
[Wan 2008] Wan, L.; Lee, C.C.; Hsu, C.M.; Hwu, W.L.; Yang, C.C.; Tsai, C.H.; Tsai, F.J. Identification of eight novel mutations of the acid alpha-glucosidase gene causing the infantile or juvenile form of glycogen storage disease type II (2008), J. Neurol., 255, 831-838.
[McVie-Wylie 2008] McVie-Wylie, A.J.; Lee, K.L.; Qiu, H.; Jin, X.; Do, H.; Gotschall, R.; Thurberg, B.L.; Rogers, C.; Raben, N.; OCallaghan, M.; Canfield, W.; Andrews, L.; McPherson, J.M.; Mattaliano, R.J. Biochemical and pharmacological characterization of different recombinant acid alpha-glucosidase preparations evaluated for the treatment of Pompe disease (2008), Mol. Genet. Metab., 94, 448-455.
[Lee 2008] Lee, S.S.; Lin, H.C.; Chen, C.K. Acylated flavonol monorhamnosides, alpha-glucosidase inhibitors, from Machilus philippinensis (2008), Phytochemistry, 69, 2347-2353.
[Kim 2008] Kim, K.Y.; Nam, K.A.; Kurihara, H.; Kim, S.M. Potent alpha-glucosidase inhibitors purified from the red alga Grateloupia elliptica (2008), Phytochemistry, 69, 2820-2825.
[Hou 2008] Hou, W.; Li, Y.; Zhang, Q.; Wei, X.; Peng, A.; Chen, L.; Wei, Y. Triterpene acids isolated from Lagerstroemia speciosa leaves as alpha-glucosidase inhibitors (2008), Phytother. Res., 23, 614-618.
[Zibaee 2009] Zibaee, A.; Bandani, A.R.; Ramzi, S. Enzymatic properties of alpha- and beta-glucosidases extracted from midgut and salivary glands of rice striped stem borer, Chilo suppressalis Walker (Lepidoptera: Pyralidae) (2009), C. R. Biol., 332, 633-641.
[Motabar 2009] Motabar, O.; Shi, Z.D.; Goldin, E.; Liu, K.; Southall, N.; Sidransky, E.; Austin, C.P.; Griffiths, G.L.; Zheng, W. A new resorufin-based alpha-glucosidase assay for high-throughput screening (2009), Anal. Biochem., 390, 79-84.
[da Silva 2009] da Silva, T.M.; Michelin, M.; Damasio, A.R.; Maller, A.; Almeida, F.B.; Ruller, R.; Ward, R.J.; Rosa, J.C.; Jorge, J.A.; Terenzi, H.F.; Polizeli, M.d.e..L. Purification and biochemical characterization of a novel alpha-glucosidase from Aspergillus niveus (2009), Antonie van Leeuwenhoek, 96, 569-578.
[Wu 2010] Wu, X.Q.; Wang, J.; Lue, Z.R.; Tang, H.M.; Park, D.; Oh, S.H.; Bhak, J.; Shi, L.; Park, Y.D.; Zou, F. Alpha-glucosidase folding during urea denaturation: enzyme kinetics and computational prediction (2010), Appl. Biochem. Biotechnol., 160, 1341-1355.
[Erban 2009] Erban, T.; Erbanova, M.; Nesvorna, M.; Hubert, J. The importance of starch and sucrose digestion in nutritive biology of synanthropic acaridid mites: alpha-amylases and alpha-glucosidases are suitable targets for inhibitor-based strategies of mite control (2009), Arch. Insect Biochem. Physiol., 71, 139-158.
[Prabhakar Reddy 2009] Prabhakar Reddy, P.; Tiwari, A.K.; Ranga Rao, R.; Madhusudhana, K.; Rama Subba Rao, V.; Ali, A.Z.; Suresh Babu, K.; Madhusudana Rao, J. New Labdane diterpenes as intestinal alpha-glucosidase inhibitor from antihyperglycemic extract of Hedychium spicatum (Ham. Ex Smith) rhizomes (2009), Bioorg. Med. Chem. Lett., 19, 2562-2565.
[Wu 2009a] Wu, Y.; Yang, J.H.; Dai, G.F.; Liu, C.J.; Tian, G.Q.; Ma, W.Y.; Tao, J.C. Stereoselective synthesis of bioactive isosteviol derivatives as alpha-glucosidase inhibitors (2009), Bioorg. Med. Chem., 17, 1464-1473.
[Arcelli 2010] Arcelli, A.; Balducci, D.; Porzi, G.; Sandri, M. Chiral piperazine-2,5-dione derivatives as effective alpha-glucosidase inhibitors. Part 4 (2010), Chem. Biodivers., 7, 225-228.
[Fonseca 2010] Fonseca, F.V.; Silva, J.R.; Samuels, R.I.; DaMatta, R.A.; Terra, W.R.; Silva, C.P. Purification and partial characterization of a midgut membrane-bound alpha-glucosidase from Quesada gigas (Hemiptera: Cicadidae) (2010), Comp. Biochem. Physiol. B, 155, 20-25.
[Hakamata 2009] Hakamata, W.; Kurihara, M.; Okuda, H.; Nishio, T.; Oku, T. Design and screening strategies for alpha-glucosidase inhibitors based on enzymological information (2009), Curr. Top. Med. Chem., 9, 3-12.
[Li 2009] Li, Y.Q.; Zhou, F.C.; Gao, F.; Bian, J.S.; Shan, F. Comparative evaluation of quercetin, isoquercetin and rutin as inhibitors of alpha-glucosidase (2009), J. Agric. Food Chem., 57, 11463-11468.
[Ryu 2010] Ryu, H.W.; Lee, B.W.; Curtis-Long, M.J.; Jung, S.; Ryu, Y.B.; Lee, W.S.; Park, K.H. Polyphenols from Broussonetia papyrifera displaying potent alpha-glucosidase inhibition (2010), J. Agric. Food Chem., 58, 202-208.
[Adisakwattana 2009] Adisakwattana, S.; Chantarasinlapin, P.; Thammarat, H.; Yibchok-Anun, S. A series of cinnamic acid derivatives and their inhibitory activity on intestinal alpha-glucosidase (2009), J. Enzyme Inhib. Med. Chem., 24, 1194-1200.
[Sikora 2010] Sikora, J.; Urinovská, J.; Majer, F.; Poupetová, H.; Hlavatá, J.; Kostrouchová, M.; Ledvinová, J.; Hrebícek, M. Bioinformatic and biochemical studies point to AAGR-1 as the ortholog of human acid alpha-glucosidase in Caenorhabditis elegans (2010), Mol. Cell. Biochem., 341, 51-63.
[Wu 2009b] Wu, X.Q.; Xu, H.; Yue, H.; Liu, K.Q.; Wang, X.Y. Inhibition kinetics and the aggregation of alpha-glucosidase by different denaturants (2009), Protein J., 28, 448-456.
[Jones 2011] Jones, K.; Sim, L.; Mohan, S.; Kumarasamy, J.; Liu, H.; Avery, S.; Naim, H.Y.; Quezada-Calvillo, R.; Nichols, B.L.; Pinto, B.M.; Rose, D.R. Mapping the intestinal alpha-glucogenic enzyme specificities of starch digesting maltase-glucoamylase and sucrase-isomaltase (2011), Bioorg. Med. Chem., 19, 3929-3934.
[Eskandari 2011] Eskandari, R.; Jones, K.; Rose, D.R.; Pinto, B.M. Selectivity of 3-O-methylponkoranol for inhibition of N- and C-terminal maltase glucoamylase and sucrase isomaltase, potential therapeutics for digestive disorders or their sequelae (2011), Bioorg. Med. Chem. Lett., 21, 6491-6494.
[Pascale 2010] Pascale, R.; Carocci, A.; Catalano, A.; Lentini, G.; Spagnoletta, A.; Cavalluzzi, M.M.; De Santis, F.; De Palma, A.; Scalera, V.; Franchini, C. New N-(phenoxydecyl)phthalimide derivatives displaying potent inhibition activity towards alpha-glucosidase (2010), Bioorg. Med. Chem., 18, 5903-5914.
[Ferreira 2010] Ferreira, S.B.; Sodero, A.C.; Cardoso, M.F.; Lima, E.S.; Kaiser, C.R.; Silva, F.P.; Ferreira, V.F. Synthesis, biological activity, and molecular modeling studies of 1H-1,2,3-triazole derivatives of carbohydrates as alpha-glucosidases inhibitors (2010), J. Med. Chem., 53, 2364-2375.
[Carvalho 2010] Carvalho, A.F.; Boscolo, M.; da Silva, R.; Ferreira, H.; Gomes, E. Purification and characterization of the alpha-glucosidase produced by thermophilic fungus Thermoascus aurantiacus CBMAI 756 (2010), J. Microbiol., 48, 452-459.
[Stanley 2011] Stanley, D.; Rejzek, M.; Naested, H.; Smedley, M.; Otero, S.; Fahy, B.; Thorpe, F.; Nash, R.J.; Harwood, W.; Svensson, B.; Denyer, K.; Field, R.A.; Smith, A.M. The role of alpha-glucosidase in germinating barley grains (2011), Plant Physiol., 155, 932-943.